APOBEC3G mediated resistance to HIV-1 infection
Signed pathway graph from Reactome. Organism: Homo sapiens.
Genes (1): APOBEC3G

- APOBEC3G activates or gives rise to (+) NH3
- H2O activates or gives rise to (+) APOBEC3G:RTC with deaminated minus sssDNA:tRNA primer:RNA template; NH3
- APOBEC3G:HIV-1PIC is a complex of APOBEC3G, IN bound to sticky 3' ends of viral DNA in PIC
- APOBEC3G:RTC with minus sssDNA:tRNA primer:RNA template is a complex of RTC with minus sssDNA:tRNA primer:RNA template, APOBEC3G
- APOBEC3G:RTC with minus sssDNA:tRNA primer:RNA template activates or gives rise to (+) APOBEC3G:RTC with deaminated minus sssDNA:tRNA primer:RNA template; NH3